Automatic matches of the figure's words to Homo sapiens gene names (unchecked): MST1, YY1AP1, YWHAQ, SGMS1, STK3

Caption: Hippo pathway Phosphorylated MOB recruits LATS (together with SAV and MST1/2). LATS is then phosphorylated by hippo to generate activated LATS, which can then phosphorylate YAP/TAZ and promote their cytoplasmic localization by creating a binding site for 14-3-3 proteins. YAP/TAZ and TEAD, the heterodimer, can enhance cancer
Paper: Analysis of the role of the Hippo pathway in cancer. Yanyan Han. J Transl Med. 2019;17:116. PMC6454697, F1
Pathway figure: Hippo pathway Phosphorylated MOB recruits LATS (together with SAV and MST1/2)
